Mitochondrial complex I deficiency
KEGG disease H00473
Category: Inherited metabolic disorder, Mitochondrial disease

Mitochondrial complex I deficiency, the most common mitochondrial disorders, is a group of highly heterogeneous conditions characterised by faulty oxidative phosphorylation (OXPHOS). Human complex I is a giant multiheteromeric structure. Complex I deficiency is known to be associated with a broad spectrum of clinical presentations, that include encephalopathy, cardiomyopathy, myopathy, and liver disease.

Genes:
* (MC1DN1) NDUFS4 (NADH:ubiquinone oxidoreductase subunit S4)
* (MC1DN2) NDUFS8 (NADH:ubiquinone oxidoreductase core subunit S8)
* (MC1DN3) NDUFS7 (NADH:ubiquinone oxidoreductase core subunit S7)
* (MC1DN4) NDUFV1 (NADH:ubiquinone oxidoreductase core subunit V1)
* (MC1DN5) NDUFS1 (NADH:ubiquinone oxidoreductase core subunit S1)
* (MC1DN6) NDUFS2 (NADH:ubiquinone oxidoreductase core subunit S2)
* (MC1DN7) NDUFV2 (NADH:ubiquinone oxidoreductase core subunit V2)
* (MC1DN8) NDUFS3 (NADH:ubiquinone oxidoreductase core subunit S3)
* (MC1DN9) NDUFS6 (NADH:ubiquinone oxidoreductase subunit S6)
* (MC1DN10) NDUFAF2 (NADH:ubiquinone oxidoreductase complex assembly factor 2)
* (MC1DN11) NDUFAF1 (NADH:ubiquinone oxidoreductase complex assembly factor 1)
* (MC1DN12) NDUFA1 (NADH:ubiquinone oxidoreductase subunit A1)
* (MC1DN13) NDUFA2 (NADH:ubiquinone oxidoreductase subunit A2)
* (MC1DN14) NDUFA11 (NADH:ubiquinone oxidoreductase subunit A11)
* (MC1DN15) NDUFAF4 (NADH:ubiquinone oxidoreductase complex assembly factor 4)
* (MC1DN16) NDUFAF5 (NADH:ubiquinone oxidoreductase complex assembly factor 5)
* (MC1DN17) NDUFAF6 (NADH:ubiquinone oxidoreductase complex assembly factor 6)
* (MC1DN18) NDUFAF3 (NADH:ubiquinone oxidoreductase complex assembly factor 3)
* (MC1DN19) FOXRED1 (FAD dependent oxidoreductase domain containing 1)
* (MC1DN20) ACAD9 (acyl-CoA dehydrogenase family member 9)
* (MC1DN21) NUBPL (NUBP iron-sulfur cluster assembly factor, mitochondrial)
* (MC1DN22) NDUFA10 (NADH:ubiquinone oxidoreductase subunit A10)
* (MC1DN23) NDUFA12 (NADH:ubiquinone oxidoreductase subunit A12)
* (MC1DN24) NDUFB9 (NADH:ubiquinone oxidoreductase subunit B9)
* (MC1DN25) NDUFB3 (NADH:ubiquinone oxidoreductase subunit B3)
* (MC1DN26) NDUFA9 (NADH:ubiquinone oxidoreductase subunit A9)
* (MC1DN27) MTFMT (mitochondrial methionyl-tRNA formyltransferase)
* (MC1DN28) NDUFA13 (NADH:ubiquinone oxidoreductase subunit A13)
* (MC1DN29) TMEM126B (transmembrane protein 126B)
* (MC1DN30) NDUFB11 (NADH:ubiquinone oxidoreductase subunit B11)
* (MC1DN31) TIMMDC1 (translocase of inner mitochondrial membrane domain containing 1)
* (MC1DN32) NDUFB8 (NADH:ubiquinone oxidoreductase subunit B8)
* (MC1DN33) NDUFA6 (NADH:ubiquinone oxidoreductase subunit A6)
* (MC1DN34) NDUFAF8 (NADH:ubiquinone oxidoreductase complex assembly factor 8)
* (MC1DN35) NDUFB10 (NADH:ubiquinone oxidoreductase subunit B10)
* (MC1DN36) NDUFC2 (NADH:ubiquinone oxidoreductase subunit C2)
* (MC1DN37) NDUFA8 (NADH:ubiquinone oxidoreductase subunit A8)
* (MC1DN39) NDUFB7 (NADH:ubiquinone oxidoreductase subunit B7)
* ND1 (NADH dehydrogenase subunit 1)
* ND2 (NADH dehydrogenase subunit 2)
* ND3 (NADH dehydrogenase subunit 3)
* ND4 (NADH dehydrogenase subunit 4)
* ND4L (NADH dehydrogenase subunit 4L)
* ND5 (NADH dehydrogenase subunit 5)
* ND6 (NADH dehydrogenase subunit 6)

Pathways:
* Oxidative phosphorylation (hsa00190)
* Thermogenesis (hsa04714)
* Retrograde endocannabinoid signaling (hsa04723)

Networks:
* Thermogenesis (nt06529)

Parent group:
* Mitochondrial disease

Subgroups:
* Mitochondrial complex I deficiency, nuclear type (MC1DN)
* Mitochondrial complex I deficiency, mitochondrial type

Classification:
* Human diseases in ICD-11 classification > 05 Endocrine, nutritional or metabolic diseases > Metabolic disorders > Inborn errors of metabolism > 5C53  Inborn errors of energy metabolism
* Pathway-based classification of diseases > Cellular processes > nt06529  Thermogenesis

Cross-references:
* ICD-11: 5C53.2Y
* MeSH: C537475
* OMIM: 252010 618222 618224 618225 618226 618228 618229 618230 618232 618233 301020 618234 618235 618236 618237 618238 618239 618240 618241 611126 618242 618243 618244 618245 618246 618247 618248 618249 618250 301021 618251 618252 618253 618776 619003 619170 619272 620135

References:
* Distelmaier F et al. Mitochondrial complex I deficiency: from organelle dysfunction to clinical disease. Brain 132:833-42 (2009) doi:10.1093/brain/awp058
* van den Heuvel L et al. Demonstration of a new pathogenic mutation in human complex I deficiency: a 5-bp duplication in the nuclear gene encoding the 18-kD (AQDQ) subunit. Am J Hum Genet 62:262-8 (1998) PMID:9463323 [NDUFS4]
* Loeffen J et al. The first nuclear-encoded complex I mutation in a patient with Leigh syndrome. Am J Hum Genet 63:1598-608 (1998) PMID:9837812 [NDUFS8]
* Visch HJ et al. Inhibition of mitochondrial Na+-Ca2+ exchange restores agonist-induced ATP production and Ca2+ handling in human complex I deficiency. J Biol Chem 279:40328-36 (2004) PMID:15269216 [NDUFS7]
* Schuelke M et al. Mutant NDUFV1 subunit of mitochondrial complex I causes leukodystrophy and myoclonic epilepsy. Nat Genet 21:260-1 (1999) PMID:10080174 [NDUFV1]
* Benit P et al. Large-scale deletion and point mutations of the nuclear NDUFV1 and NDUFS1 genes in mitochondrial complex I deficiency. Am J Hum Genet 68:1344-52 (2001) PMID:11349233 [NDUFS1]
* Loeffen J et al. Mutations in the complex I NDUFS2 gene of patients with cardiomyopathy and encephalomyopathy. PMID:11220739 [NDUFS2]
* Benit P et al. Mutant NDUFV2 subunit of mitochondrial complex I causes early onset hypertrophic cardiomyopathy and encephalopathy. Hum Mutat 21:582-6 (2003) PMID:12754703 [NDUFV2]
* Benit P et al. Mutant NDUFS3 subunit of mitochondrial complex I causes Leigh syndrome. J Med Genet 41:14-7 (2004) PMID:14729820 [NDUFS3]
* Kirby DM et al. NDUFS6 mutations are a novel cause of lethal neonatal mitochondrial complex I deficiency. J Clin Invest 114:837-45 (2004) PMID:15372108 [NDUFS6]
* Ogilvie I et al. A molecular chaperone for mitochondrial complex I assembly is mutated in a progressive encephalopathy. J Clin Invest 115:2784-92 (2005) PMID:16200211 [NDUFAF2]
* Fassone E et al. Mutations in the mitochondrial complex I assembly factor NDUFAF1 cause fatal infantile hypertrophic cardiomyopathy. J Med Genet 48:691-7 (2011) PMID:21931170 [NDUFAF1]
* Fernandez-Moreira D et al. X-linked NDUFA1 gene mutations associated with mitochondrial encephalomyopathy. Ann Neurol 61:73-83 (2007) PMID:17262856 [NDUFA1]
* Hoefs SJ et al. NDUFA2 complex I mutation leads to Leigh disease. Am J Hum Genet 82:1306-15 (2008) PMID:18513682 [NDUFA2]
* Berger I et al. Mitochondrial complex I deficiency caused by a deleterious NDUFA11 mutation. Ann Neurol 63:405-8 (2008) PMID:18306244 [NDUFA11]
* Saada A et al. C6ORF66 is an assembly factor of mitochondrial complex I. Am J Hum Genet 82:32-8 (2008) PMID:18179882 [NDUFAF4]
* Sugiana C et al. Mutation of C20orf7 disrupts complex I assembly and causes lethal neonatal mitochondrial disease. Am J Hum Genet 83:468-78 (2008) PMID:18940309 [NDUFAF5]
* Pagliarini DJ et al. A mitochondrial protein compendium elucidates complex I disease biology. Cell 134:112-23 (2008) PMID:18614015 [NDUFAF6]
* Saada A et al. Mutations in NDUFAF3 (C3ORF60), encoding an NDUFAF4 (C6ORF66)-interacting complex I assembly protein, cause fatal neonatal mitochondrial disease. Am J Hum Genet 84:718-27 (2009) PMID:19463981 [NDUFAF3]
* Calvo SE et al. High-throughput, pooled sequencing identifies mutations in NUBPL and FOXRED1 in human complex I deficiency. Nat Genet 42:851-8 (2010) PMID:20818383 [FOXRED1 NUBPL]
* He M et al. A new genetic disorder in mitochondrial fatty acid beta-oxidation: ACAD9 deficiency. Am J Hum Genet 81:87-103 (2007) PMID:17564966 [ACAD9]
* Hoefs SJ et al. NDUFA10 mutations cause complex I deficiency in a patient with Leigh disease. Eur J Hum Genet 19:270-4 (2011) PMID:21150889 [NDUFA10]
* Ostergaard E et al. Respiratory chain complex I deficiency due to NDUFA12 mutations as a new cause of Leigh syndrome. J Med Genet 48:737-40 (2011) PMID:21617257 [NDUFA12]
* Haack TB et al. Mutation screening of 75 candidate genes in 152 complex I deficiency cases identifies pathogenic variants in 16 genes including NDUFB9. J Med Genet 49:83-9 (2012) PMID:22200994 [NDUFB9]
* Calvo SE et al. Molecular diagnosis of infantile mitochondrial disease with targeted next-generation sequencing. Sci Transl Med 4:118ra10 (2012) PMID:22277967 [NDUFB3]
* van den Bosch BJ et al. Defective NDUFA9 as a novel cause of neonatally fatal complex I disease. J Med Genet 49:10-5 (2012) PMID:22114105 [NDUFA9]
* Haack TB et al. Molecular diagnosis in mitochondrial complex I deficiency using exome sequencing. J Med Genet 49:277-83 (2012) PMID:22499348 [MTFMT]
* Angebault C et al. Mutation in NDUFA13/GRIM19 leads to early onset hypotonia, dyskinesia and sensorial deficiencies, and mitochondrial complex I instability. Hum Mol Genet 24:3948-55 (2015) PMID:25901006 [NDUFA13]
* Sanchez-Caballero L et al. Mutations in Complex I Assembly Factor TMEM126B Result in Muscle Weakness and Isolated Complex I Deficiency. Am J Hum Genet 99:208-16 (2016) PMID:27374773 [TMEM126B]
* Kohda M et al. A Comprehensive Genomic Analysis Reveals the Genetic Landscape of Mitochondrial Respiratory Chain Complex Deficiencies. PLoS Genet 12:e1005679 (2016) PMID:26741492 [NDUFB11]
* Kremer LS et al. Genetic diagnosis of Mendelian disorders via RNA sequencing. Nat Commun 8:15824 (2017) PMID:28604674 [TIMMDC1]
* Piekutowska-Abramczuk D et al. NDUFB8 Mutations Cause Mitochondrial Complex I Deficiency in Individuals with Leigh-like Encephalomyopathy. Am J Hum Genet 102:460-467 (2018) PMID:29429571 [NDUFB8]
* Alston CL et al. Bi-allelic Mutations in NDUFA6 Establish Its Role in Early-Onset Isolated Mitochondrial Complex I Deficiency. Am J Hum Genet 103:592-601 (2018) PMID:30245030 [NDUFA6]
* Alston CL et al. Pathogenic Bi-allelic Mutations in NDUFAF8 Cause Leigh Syndrome with an Isolated Complex I Deficiency. Am J Hum Genet 106:92-101 (2020) PMID:31866046 [NDUFAF8]
* Friederich MW et al. Mutations in the accessory subunit NDUFB10 result in isolated complex I deficiency and illustrate the critical role of intermembrane space import for complex I holoenzyme assembly. Hum Mol Genet 26:702-716 (2017) PMID:28040730 [NDUFB10]
* Alahmad A et al. Bi-allelic pathogenic variants in NDUFC2 cause early-onset Leigh syndrome and stalled biogenesis of complex I. EMBO Mol Med 12:e12619 (2020) PMID:32969598 [NDUFC2]
* Yatsuka Y et al. A homozygous variant in NDUFA8 is associated with developmental delay, microcephaly, and epilepsy due to mitochondrial complex I deficiency. Clin Genet 98:155-165 (2020) PMID:32385911 [NDUFA8]
* Correia SP et al. Severe congenital lactic acidosis and hypertrophic cardiomyopathy caused by an intronic variant in NDUFB7. Hum Mutat 42:378-384 (2021) PMID:33502047 [NDUFB7]
* Musumeci O et al. Intragenic inversion of mtDNA: a new type of pathogenic mutation in a patient with mitochondrial myopathy. Am J Hum Genet 66:1900-4 (2000) PMID:10775530 [ND1]
* Schwartz M and Vissing J. Paternal inheritance of mitochondrial DNA. N Engl J Med 347:576-80 (2002) PMID:12192017 [ND2]
* Taylor RW et al. Progressive mitochondrial disease resulting from a novel missense mutation in the mitochondrial DNA ND3 gene. Ann Neurol 50:104-7 (2001) PMID:11456298 [ND3]
* Deschauer M et al. Late-onset encephalopathy associated with a C11777A mutation of mitochondrial DNA. Neurology 60:1357-9 (2003) PMID:12707444 [ND4]
* Taylor RW et al. Leigh disease associated with a novel mitochondrial DNA ND5 mutation. Eur J Hum Genet 10:141-4 (2002) PMID:11938446 [ND5]
* Ugalde C et al. Impaired complex I assembly in a Leigh syndrome patient with a novel missense mutation in the ND6 gene. Ann Neurol 54:665-9 (2003) PMID:14595656 [ND6]
